N-acetylleucyl-leucyl-norleucine
Homo sapiens, Comparative Toxicogenomics Database, MeSH C502028

Interactions in context:
- N-acetylleucyl-leucyl-norleucine inhibits the reaction [1,2-linoleoylphosphatidylcholine results in increased secretion of APOA1 protein] (PMID 19717637)

Effects on cell and tissue processes:
- N-acetylleucyl-leucyl-norleucine results in increased apoptotic nuclear changes, in Neural Stem Cells, Cell Line, Tumor (PMID 26124276)
- N-acetylleucyl-leucyl-norleucine results in increased positive regulation of cell death, in Neural Stem Cells, Cell Line, Tumor (PMID 26124276)
